Reaction: alpha-Kdo-(2->4)-alpha-Kdo-(2->6)-lipid IVA (E. coli) (MNXM1104740) + Cis-hexadec-9-enoyl-[acyl-carrier protein] (n-C16:1) (MNXM89949) = KDO(2)-lipid IV(A) with palmitoleoyl (MNXM738560) + acyl carrier protein
Not balanced or not checked.
Compounds:
- alpha-Kdo-(2->4)-alpha-Kdo-(2->6)-lipid IVA (E. coli) (MNXM1104740; chebi:60365), C84H148N2O37P2, charge -6, SMILES CCCCCCCCCCC[C@@H](O)CC(=O)N[C@H]1[C@H](OC[C@H]2O[C@H](OP(=O)([O-])[O-])[C@H](NC(=O)C[C@H](O)CCCCCCCCCCC)[C@@H](OC(=O)C[C@H](O)CCCCCCCCCCC)[C@@H]2O)O[C@H](CO[C@]2(C(=O)[O-])C[C@@H](O[C@]3(C(=O)[O-])C[C@@H](O)[C@@H](O)[C@@H]([C@H](O)CO)O3)[C@@H](O)[C@@H]([C@H](O)CO)O2)[C@@H](OP(=O)([O-])[O-])[C@@H]1OC(=O)C[C@H](O)CCCCCCCCCCC
- Cis-hexadec-9-enoyl-[acyl-carrier protein] (n-C16:1) (MNXM89949; biggM:hdeACP), C27H49N2O8PS*, charge -1, SMILES [*]OP(=O)([O-])OCC(C)(C)C(O)C(=O)NCCC(=O)NCCSC(=O)CCCCCCCC=CCCCCCC
- KDO(2)-lipid IV(A) with palmitoleoyl (MNXM738560; biggM:kdo2lipid4p), C100H178N2O38P2, charge -4, SMILES CCCCCCC=CCCCCCCCC(=O)OC(CCCCCCCCCCC)CC(=O)NC1C(OCC2OC(OP(=O)([O-])O)C(NC(=O)CC(O)CCCCCCCCCCC)C(OC(=O)CC(O)CCCCCCCCCCC)C2O)OC(COC2(C(=O)[O-])CC(OC3(C(=O)[O-])CC(O)C(O)C(C(O)CO)O3)C(O)C(C(O)CO)O2)C(OP(=O)([O-])O)C1OC(=O)CC(O)CCCCCCCCCCC
- acyl carrier protein (named as in the source reaction)

The same reaction in each source database:
- BiGG: Acyl carrier protein + KDO(2)-lipid IV(A) with palmitoleoyl = Cis-hexadec-9-enoyl-[acyl-carrier protein] (n-C16:1) + KDO(2)-lipid IV(A)

Names: Endotoxin Synthesis (palmitoleoyl ACP)

Source identifiers: BiGG EDTXS3
MetaNetX MNXR97903
